Reaction: CMP (MNXM1103302) + 3 H(+) (MNXM1) + alpha-Kdo-(2->6)-lipid IVA (P. putida) (MNXM819505) = CMP-3-deoxy-alpha-D-manno-octulosonic acid (MNXM1364524) + lipid IVA (P. putida) (MNXM819499)
Mass and charge balanced.
Compounds:
- CMP (MNXM1103302; chebi:60377), C9H12N3O8P, charge -2, SMILES NC1=NC(=O)N([C@@H]2O[C@H](COP(=O)([O-])[O-])[C@@H](O)[C@H]2O)C=C1
- H(+) (MNXM1; mnx:PROTON), H, charge 1, SMILES [H+]
- alpha-Kdo-(2->6)-lipid IVA (P. putida) (MNXM819505; metacycM:CPD-22408), C64H113N2O30P2, charge -5, SMILES CCCCCCCCC[C@@H](O)CC(=O)N[C@H]1[C@H](OC[C@H]2O[C@H](OP(=O)([O-])[O-])[C@H](NC(=O)C[C@H](O)CCCCCCCCC)[C@@H](OC(=O)C[C@H](O)CCCCCCC)[C@@H]2O)O[C@H](CO[C@]2(C(=O)[O-])C[C@@H](O)[C@@H](O)[C@@H]([C@H](O)CO)O2)[C@@H](OP(=O)([O-])[O-])[C@@H]1OC(=O)C[C@H](O)CCCCCCC
- CMP-3-deoxy-alpha-D-manno-octulosonic acid (MNXM1364524; chebi:18014), C17H26N3O15P, charge 0, SMILES NC1=NC(=O)N([C@@H]2O[C@H](COP(=O)(O)O[C@]3(C(=O)O)C[C@@H](O)[C@@H](O)[C@@H]([C@H](O)CO)O3)[C@@H](O)[C@H]2O)C=C1
- lipid IVA (P. putida) (MNXM819499; metacycM:CPD-22402), C56H102N2O23P2, charge -4, SMILES CCCCCCCCC[C@@H](O)CC(=O)N[C@H]1[C@H](OC[C@H]2O[C@H](OP(=O)([O-])[O-])[C@H](NC(=O)C[C@H](O)CCCCCCCCC)[C@@H](OC(=O)C[C@H](O)CCCCCCC)[C@@H]2O)O[C@H](CO)[C@@H](OP(=O)([O-])[O-])[C@@H]1OC(=O)C[C@H](O)CCCCCCC

The same reaction in each source database:
- MetaCyc: CMP-3-deoxy-beta-D-manno-octulosonate + lipid IVA (P. putida) => alpha-Kdo-(2->6)-lipid IVA (P. putida) + CMP + H+

Names: lipid IVA 3-deoxy-D-manno-octulosonic acid transferase
EC numbers: 2.4.99.12 (lipid IVA 3-deoxy-D-manno-octulosonic acid transferase)
Source identifiers: MetaCyc RXN-20790
MetaNetX MNXR165088
